Tetrahydropalmatine (cpd01851) in ModelSEED biochemistry

formula C21H25NO4, charge 0, mass 355.0; SMILES COc1cc2c(cc1OC)[C@@H]1Cc3ccc(OC)c(OC)c3CN1CC2; InChIKey AEQDJSLRWYMAQI-KRWDZBQOSA-N

Synonyms: (-)-tetrahydropalmatine; (13aS)-2,3,9,10-tetramethoxy-5,8,13,13a-tetrahydro-6H-isoquino[3,2-a]isoquinoline; (S)-tetrahydropalmatine; (S)-(-)-tetrahydropalmatine; (S)-Tetrahydropalmatine; 2,3,9,10-tetramethoxy-13aalpha-berbine; L-tetrahydropalmatine

KEGG C02890; MetaCyc TETRAHYDROPALMATINE; ChEBI 16563

Formed in:
- S-Adenosyl-L-methionine + Isocorypalmine <=> S-Adenosyl-homocysteine + H+ + Tetrahydropalmatine (rxn02857, EC 2.1.1.89)
Consumed in:
- 2 O2 + H+ + Tetrahydropalmatine => 2 H2O2 + Palmatine (rxn13952, EC 1.3.3.8)
- S-Adenosyl-L-methionine + Tetrahydropalmatine <=> S-Adenosyl-homocysteine + (S)-N-methyltetrahydropalmatine (rxn58751)